Selenocysteinyl-tRNA(Sec) biosynthesis in Leptospira interrogans serogroup Icterohaemorrhagiae serovar Lai (strain 56601)

Class: Aminoacyl-tRNA biosynthesis

Sub-pathway: L-seryl-tRNA(Sec) from L-serine and tRNA(Sec)
Step 1 of 1: Serine--tRNA ligase, gene serS (LA_4339), UniProt Q8EY78, EC 6.1.1.11
  tRNA(Ser) + L-serine + ATP = L-seryl-tRNA(Ser) + AMP + diphosphate + H(+) [RHEA:12292]
  tRNA(Sec) + L-serine + ATP = L-seryl-tRNA(Sec) + AMP + diphosphate + H(+) [RHEA:42580]
  Location: Cytoplasm
  Function: Catalyzes the attachment of serine to tRNA(Ser). Is also able to aminoacylate tRNA(Sec) with serine, to form the misacylated tRNA L-seryl-tRNA(Sec), which will be further converted into selenocysteinyl-tRNA(Sec).
  Evidence for the pathway: by sequence model
